Organism: Phyla dulcis (Aztec sweet herb) (Lippia dulcis)

Member: (+)-epi-alpha-bisabolol synthase, UniProt J7LH11, EC 4.2.3.138
  (2E,6E)-farnesyl diphosphate + H2O = (+)-epi-alpha-bisabolol + diphosphate [RHEA:34503] PMID:22867794
  Cofactors: Mg(2+)
Member: Beta-caryophyllene synthase, UniProt J7LJN5, EC 4.2.3.-
  (2E,6E)-farnesyl diphosphate = (+)-(E)-beta-caryophyllene + diphosphate [RHEA:31815] PMID:22867794
  Cofactors: Mg(2+)
Member: Bicyclogermacrene synthase, UniProt J7LMP2, EC 4.2.3.100
  (2E,6E)-farnesyl diphosphate = bicyclogermacrene + diphosphate [RHEA:31999] PMID:22867794
  Cofactors: Mg(2+)
Member: Bifunctional sesquiterpene synthase 1, UniProt J7LP58, EC 4.2.3.133, 4.2.3.-
  (2E,6E)-farnesyl diphosphate = alpha-copaene + diphosphate [RHEA:33991] PMID:22867794
  (2E,6E)-farnesyl diphosphate = delta-cadinene + diphosphate [RHEA:56556] PMID:22867794
  Cofactors: Mg(2+)
  Function: Sesquiterpene synthase converting farnesyl diphosphate to alpha copaene and delta-cadinene as the major products.
Member: Trans-alpha-bergamotene synthase, UniProt J7LQ09, EC 4.2.3.81
  (2E,6E)-farnesyl diphosphate = (1S,5S,6R)-alpha-bergamotene + diphosphate [RHEA:31427] PMID:22867794
  Cofactors: Mg(2+)
  Function: Sesquiterpene synthase converting farnesyl diphosphate to trans-alpha-bergamotene as the major product.

Pathway: terpenoid biosynthesis (secondary metabolite biosynthesis) in Phyla dulcis (Aztec sweet herb) (Lippia dulcis).
